THRAP3: pathway-derived functional interactions
Reactome functional interaction network. Organism: Homo sapiens.

THRAP3 acts on and is inhibited (-) by [activation, inhibition] TGFB1, TNF, WNT1, WNT10B.
THRAP3 inhibits (-) and is acted on by [activation, inhibition, same reaction] CEBPA.
THRAP3 is acted on by [expression control] EGR1, SIX5, USF1.
THRAP3 is functionally linked, without direction, to [same complex, same reaction, shared input] CREBBP, HELZ2, MED1, NCOA1, NCOA2, RXRA.
THRAP3 is functionally linked, without direction, to [same complex, shared input] CCNC, CDK19, CDK8, EP300, FAM120B, MED10, MED11, MED12, MED13, MED13L, MED14, MED15, MED16, MED17, MED18, MED19, MED20, MED21, MED22, MED23, MED24, MED25, MED26, MED27, MED28, MED29, MED30, MED31, MED4, MED6, MED7, MED8, MED9, NCOA3, PPARG, PPARGC1A.
THRAP3 is functionally linked, without direction, to [same reaction] CARM1, CCND3, CDK4, CEBPB, CHD9, EBF1, NCOA6, PPARA, SMARCD3, TBL1X, TBL1XR1, TGS1.
THRAP3 is functionally linked, without direction, to [shared input] FABP4, HDAC3, NCOR1, NCOR2.